MNXR171596: reaction in the MetaNetX namespace

Reaction: reduced [NADPH--hemoprotein reductase] + O2 + (+)-vincadifformine = oxidized [NADPH--hemoprotein reductase] + (+)-minovincinine + H2O
Not balanced or not checked.
Compounds:
- reduced [NADPH--hemoprotein reductase] (MNXM1090405; rheaG:11964)
- O2 (MNXM735438; chebi:15379), O2, charge 0, SMILES O=O
- (+)-vincadifformine (MNXM746877; chebi:142830), C21H27N2O2, charge 1, SMILES CC[C@@]12CCC[NH+]3CC[C@]4(C5=C(C=CC=C5)NC4=C(C(=O)OC)C1)[C@H]32
- oxidized [NADPH--hemoprotein reductase] (MNXM1090406; rheaG:11965)
- (+)-minovincinine (MNXM747699; chebi:144371), C21H27N2O3, charge 1, SMILES COC(=O)C1=C2NC3=C(C=CC=C3)[C@]23CC[NH+]2CCC[C@]([C@H](C)O)(C1)[C@@H]23
- H2O (WATER; mnx:WATER), H2O, charge 0, SMILES [H]O[H]

The same reaction in each source database:
- Rhea 61040: (+)-vincadifformine + reduced [NADPH--hemoprotein reductase] + O2 = (+)-minovincinine + oxidized [NADPH--hemoprotein reductase] + H2O + H(+)
